Pentose phosphate pathway in Fusarium oxysporum f. sp. lycopersici (strain 4287 / CBS 123668 / FGSC 9935 / NRRL 34936) (Fusarium vascular wilt of tomato)

Class: Carbohydrate degradation

Sub-pathway: D-glyceraldehyde 3-phosphate and beta-D-fructose 6-phosphate from D-ribose 5-phosphate and D-xylulose 5-phosphate (non-oxidative stage)
Step 2 of 3: Transaldolase, gene FOXG_03074, UniProt J9MJK9, EC 2.2.1.2
  D-sedoheptulose 7-phosphate + D-glyceraldehyde 3-phosphate = D-erythrose 4-phosphate + beta-D-fructose 6-phosphate [RHEA:17053]
  Function: Transaldolase involved in the non-oxidative phase in the pentose phosphate pathway. Catalyzes the reversible conversion of sedoheptulose-7-phosphate and D-glyceraldehyde 3-phosphate into erythrose-4-phosphate and beta-D-fructose 6-phosphate. Transaldolase is important for the balance of metabolites in the pentose-phosphate pathway (Ref.2). Involved in xylose fermentation to ethanol (Ref.2).
